LINC02652 (Homo sapiens): relations recorded in Comparative Toxicogenomics Database

LINC02652 is affected by Aflatoxin B2 alpha [PMID 30157460]; benzo[a]pyrene [PMID 30157460]; benzo[e]pyrene [PMID 30157460]; methapyrilene [PMID 30157460].